# References for The Lettuce Infectious Yellows Virus P5 (LIYV-P5) Family (TC 9.B.308)

Cowan, G.H., F. Lioliopoulou, A. Ziegler, and L. Torrance. (2002). Subcellular localisation, protein interactions, and RNA binding of Potato mop-top virus triple gene block proteins. Virology 298: 106-115.
Haupt, S., G.H. Cowan, A. Ziegler, A.G. Roberts, K.J. Oparka, and L. Torrance. (2005). Two plant-viral movement proteins traffic in the endocytic recycling pathway. Plant Cell 17: 164-181.
Peremyslov, V.V., Y.W. Pan, and V.V. Dolja. (2004). Movement protein of a closterovirus is a type III integral transmembrane protein localized to the endoplasmic reticulum. J. Virol. 78: 3704-3709.
Qiao, W., E.L. Helpio, and B.W. Falk. (2018). Two Crinivirus-Conserved Small Proteins, P5 and P9, Are Indispensable for Efficient Infectivity in Plants. Viruses 10:.
Shemyakina, E.A., A.G. Solovyev, O.G. Leonova, V.I. Popenko, J. Schiemann, and S.Y. Morozov. (2011). The Role of Microtubule Association in Plasmodesmal Targeting of Potato mop-top virus Movement Protein TGBp1. Open Virol J 5: 1-11.
Tilsner, J., G.H. Cowan, A.G. Roberts, S.N. Chapman, A. Ziegler, E. Savenkov, and L. Torrance. (2010). Plasmodesmal targeting and intercellular movement of potato mop-top pomovirus is mediated by a membrane anchored tyrosine-based motif on the lumenal side of the endoplasmic reticulum and the C-terminal transmembrane domain in the TGB3 movement protein. Virology 402: 41-51.
Zamyatnin, A.A., Jr, A.G. Solovyev, E.I. Savenkov, A. Germundsson, M. Sandgren, J.P. Valkonen, and S.Y. Morozov. (2004). Transient coexpression of individual genes encoded by the triple gene block of potato mop-top virus reveals requirements for TGBp1 trafficking. Mol. Plant Microbe Interact. 17: 921-930.